Type: synthetic organic, approved drug

Targets:
Janus kinase 1 [JAK1] (inhibitor, inhibition; pIC50 8.4; human; PMID 28117214)
Janus kinase 2 [JAK2] (inhibitor, inhibition; pIC50 8.3; human; PMID 28117214)
Janus kinase 3 [JAK3] (inhibitor, inhibition, family selective; human; PMID 28117214)
tyrosine kinase 2 [TYK2] (inhibitor, inhibition; pIC50 8.3; human; PMID 28117214)

Ligand: peficitinib